Response to acute ibuprofen exposure
Daphnia magna pathway, WikiPathways WP5077
Classified as: drug pathway

Pathway that describes the biological response found in Daphnia magna after exposure to ibuprofen.

Warning: Gene identifiers are based on the full names in the Additional File 1 as the article does not contains accession numbers for the Daphnia genes. Search in Ensembl returned on several occasions multiple potential hits where one was randomly selected.

Interactions (the order is not curated; it follows the arrows of the diagram):
1. (GlyP, amyA) <-> Eno
2. Eno <-> MANA
3. Eno <-> Lip
4. Lip leads to ACS
5. Lip <-> CTP
6. CTP <-> (GPX, COX, Ltb4dh)
7. (GPX, COX, Ltb4dh) leads to VDAC2
8. (GPX, COX, Ltb4dh) leads to (ACS, FABP3, RXR)
9. (ACS, FABP3, RXR) leads to ACS
10. (ACS, FABP3, RXR) leads to CTP

Also drawn, without a connecting line: GlyP; Eno; MANA; amyA; ACS; Lip; 1,2 Diacylglycerol; CTP; Phospahtidylcholine; GPX; COX; Ltb4dh; VDAC2; FABP3; RXR

Genes and proteins (9): GlyP, amyA, Eno, MANA, Lip, ACS, GPX, FABP3, VDAC2

Metabolites: 1,2 Diacylglycerol (CHEBI:49172), Phospahtidylcholine (CHEBI:64482)

Diagram labels: Carbohydrate metabolism; Glycolysis; Starch and sucrose metabolism; Fructose and mannose metabolism; Lipid metabolism; Glycerolipid metabolism; Fatty acid metabolism; Glycerophospholipid metabolism; Eicosanoid metabolism; Signal transduction; Calcium signaling pathway; PPAR signaling pathway
References:
- Heckmann LH et al. (2008) Systems biology meets stress ecology: linking molecular and organismal stress responses in Daphnia magna. Genome Biol. PMID 18291039